Relations of Homo sapiens KLHDC9 in Comparative Toxicogenomics Database, through Pathway Commons
Gene-to-gene relations here were derived automatically, often by joining two papers through a shared chemical. They need not mean that one gene acts on the other.

KLHDC9 has its expression controlled by INS [PMID 28628672]; NOG [PMID 27188386]; TGFB1 [PMID 30165855].
KLHDC9 is affected by 17beta-estradiol [PMID 30165855, 31614463]; 3-isobutyl-1-methyl-7H-xanthine [PMID 28628672]; Arsenic Trioxide [PMID 20458559]; aflatoxin B1 [PMID 22100608, 27153756]; aristolochic acid A [PMID 33212167]; benzo[a]pyrene [PMID 27901495, 32234424]; bisphenol A [PMID 28628672]; bisphenol F [PMID 28628672]; cisplatin [PMID 27392435]; clothianidin [PMID 31626844]; copper(II) sulfate [PMID 19549813]; cyclosporin A [PMID 20106945, 25562108]; dexamethasone [PMID 28628672]; dorsomorphin [PMID 27188386]; hydrogen peroxide [PMID 20044591]; indometacin [PMID 28628672]; methylmercury chloride [PMID 28001369]; p-chloromercuribenzoic acid [PMID 26272509, 27188386]; paracetamol [PMID 26690555]; sunitinib [PMID 31533062]; valproic acid [PMID 25979313].